HYAL1 (Homo sapiens): relations recorded in HumanCyc
Pathway Commons derived these pairs by rule from the database's reactions. Any PMIDs belong to those reactions, and may not test the pair.

HYAL1 controls consumption of Hyaluronic acid [PMID 9223416]; hyaluronan [PMID 9223416].